MNXR97427: (S)-Dihydroorotate transport via diffusion, mitochondria

Reaction: (S)-dihydroorotate (MNXM252) [side 1] = (S)-dihydroorotate (MNXM252) [side 2]
Mass and charge balanced. Transport between compartments.

The same reaction in each source database:
- BiGG DHORStm ((S)-Dihydroorotate transport via diffusion, mitochondria): H+ [mitochondrion] + (S)-Dihydroorotate [mitochondrion] = (S)-Dihydroorotate [cytosol]
- BiGG DHORtm ((S)-Dihydrooroatemitochondiraltransport): (S)-Dihydroorotate [mitochondrion] = (S)-Dihydroorotate [cytosol]
- BiGG DHORtn: (S)-Dihydroorotate [nucleus] = (S)-Dihydroorotate [cytosol]
- ModelSEED rxn09817 ((S)-Dihydrooroate nuclear transport; (S)-Dihydrooroate transport; (S)-Dihydroorotate transport via diffusion; DHORtn): S-Dihydroorotate [inside] = S-Dihydroorotate [outside]
- ModelSEED rxn34497 ((S)-Dihydroorotate transport via diffusion, mitochondria; (S)-Dihydrooroate transport; (S)-Dihydroorotate transport via diffusion; R_DHORStm): S-Dihydroorotate [inside] = S-Dihydroorotate [outside]
